Ddx3x: innate immunity interactions
Curated in InnateDB. Organism: Mus musculus.

- Eed physically associates with Ddx3x (physical association). coimmunoprecipitation, stem cell, embryo, PMID 24457600